NR4A3
Type: protein
Organism: Homo sapiens
Identifier: Q92570
Protein name: Nuclear receptor subfamily 4 group A member 3

Curated causal relations that act on it:
1. CREB1 (Cyclic AMP-responsive element-binding protein 1) increases the expression of NR4A3 by transcriptional regulation (indirect).
  Evidence (PMID 17668895; Homo sapiens, T-lymphocyte): Phosphorylation of creb by msk has been linked to the transcription of nur77, nor1 and c-fos downstream of mapk signalling in various cell types.
2. TP53 (Cellular tumor antigen p53) increases the expression of NR4A3 by transcriptional regulation.
  Evidence (PMID 30455429; Homo sapiens): We showed that p53 directly bound the promoter of NR4A3 gene and induced its transcription. p53 transactivates the NR4A3 promoter in H1299 cells.
3. RPS6K (protein family: RPS6KA5, RPS6KA4, RPS6KA3, RPS6KA2, RPS6KA1) down-regulates the activity of NR4A3 by phosphorylation at Ser376 (GRRGRLPsKPKSPLQ).
  Evidence (PMID 16223362; Homo sapiens, HEK-293 cell): Phosphorylation of Nur77 on Ser354 has been suggested to reduce ability of Nur77 to bind DNA; however, the kinase responsible for this phosphorylation in cells has not been clearly established. In the present study, we show that Nur77 is phosphorylated on this site by RSK (ribosomal S6 kinase)
4. NR3C1 (Glucocorticoid receptor) represses the expression of NR4A3 by transcriptional regulation (indirect).
  Evidence (PMID 15591535; Homo sapiens): We now show that the other nur factors, nurr1 and nor-1, are also subject to antagonism by gr and that this transrepression appears to involve direct protein-protein interactions between the dbds of gr and nur factors.
5. RPS6KA1 (Ribosomal protein S6 kinase alpha-1) acts, with unknown effect, on NR4A3 by phosphorylation at Ser376 (GRRGRLPsKPKSPLQ).
  Evidence (PMID 16223362; Homo sapiens, HEK-293 cell): We have established that two related proteins, Nurr1 and Nor1, are also phosphorylated on the equivalent site by RSK in cells in response to mitogenic stimulation.   Similar to Nur77, when FLAG–Nor1 was expressed in HEK-293 cells, its phosphorylation on Ser377 was stimulated by both PMA and EGF